MNXR187400: reaction in the MetaNetX namespace

Reaction: Alkyl-enyl-acyl-gly-P-EtOH-amines (MNXM491192) + H2O (WATER) = Fatty-Acids (MNXM728578) + lysophosphatidylethanolamine P-20:0 (MNXM730296)
Not balanced or not checked.
Compounds:
- Alkyl-enyl-acyl-gly-P-EtOH-amines (MNXM491192; seedM:cpd22342), C8H14NO7P*2, charge 0, SMILES [*]/C=C/OC[C@H](COP(=O)([O-])OCC[NH3+])OC([*])=O
- H2O (WATER; mnx:WATER), H2O, charge 0, SMILES [H]O[H]
- Fatty-Acids (MNXM728578; seedM:cpd27058), CHO2*, charge 0, SMILES [*]C(=O)O[H]
- lysophosphatidylethanolamine P-20:0 (MNXM730296; chebi:138551), C7H15NO6P*, charge 0, SMILES [*]/C=C/OC[C@@H](O)COP(=O)(O)OCCN

The same reaction in each source database:
- ModelSEED rxn47356: H2O + Alkyl-enyl-acyl-gly-P-EtOH-amines = H+ + 1-Alkenylglycerophosphoethanolamines + Fatty-Acids
